pathway: Propanoate metabolism

ModelSEED model template for core metabolism, version 6. Each reaction is followed by the functional roles that bring it into a model.

ATP + CoA + Succinate <=> ADP + Phosphate + Succinyl-CoA (rxn00285; conditional)
  requires: Succinyl-CoA ligase [ADP-forming] alpha chain (EC 6.2.1.5) AND Succinyl-CoA ligase [ADP-forming] beta chain (EC 6.2.1.5)
Pyruvate + D-methylmalonyl-CoA <=> Oxaloacetate + Propionyl-CoA (rxn00678; conditional)
  requires: Methylmalonyl-CoA:Pyruvate transcarboxylase 12S subunit (EC 2.1.3.1) OR Methylmalonyl-CoA:Pyruvate transcarboxylase 5S subunit (EC 2.1.3.1)
Phosphate + Propionyl-CoA <=> CoA + Propionyl phosphate (rxn00670; conditional)
  requires: Phosphate acetyltransferase (EC 2.3.1.8) OR Phosphate propanoyltransferase (EC 2.3.1.222)
ATP + Propionate <=> ADP + Propionyl phosphate (rxn00985; conditional)
  requires: Propionate kinase (EC 2.7.2.15) OR Propionate kinase, propanediol utilization (EC 2.7.2.1)
Glycerone-phosphate => Phosphate + 2-Oxopropanal (rxn00748; conditional)
  requires: Methylglyoxal synthase (EC 4.2.3.3)
Acetate + Acetoacetyl-CoA => Acetyl-CoA + Acetoacetate (rxn00990; conditional)
  requires: (Acetyl-CoA:acetoacetyl-CoA transferase, alpha subunit (EC 2.8.3.8) AND Acetyl-CoA:acetoacetyl-CoA transferase, beta subunit (EC 2.8.3.8)) OR (Butyrate-acetoacetate CoA-transferase subunit B (EC 2.8.3.9) AND Butyrate-acetoacetate CoA-transferase subunit A (EC 2.8.3.9)) OR (Acyl-CoA:acetate CoA-transferase, alpha subunit (EC 2.8.3.8) AND Acyl-CoA:acetate CoA-transferase, beta subunit (EC 2.8.3.8))
H+ + Acetoacetate => CO2 + Acetone (rxn00995; conditional)
  requires: Acetoacetate decarboxylase (EC 4.1.1.4)
NADPH + H+ + Acetone => NADP + 2-Propanol (rxn01130; conditional)
  requires: isopropanol dehydrogenase (NADP+) (EC 1.1.1.80)
CoA + 2-Oxobutyrate <=> Formate + Propionyl-CoA (rxn04794; conditional)
  requires: 2-ketobutyrate formate-lyase (EC 2.3.1.-)